MNXR120469: reaction in the MetaNetX namespace

Reaction: a nonadecane-2,4,6,8,10,12,14,16,18-nononyl-[acp] = pre-bikaverin + a soluble [acyl-carrier protein] + 3 H2O
Mass and charge balanced.
Compounds:
- a nonadecane-2,4,6,8,10,12,14,16,18-nononyl-[acp] (MNXM163870; metacycM:CPD-18209), C32H43N3O17PS*2, charge -1, SMILES [*]N[C@@H](COP(=O)([O-])OCC(C)(C)[C@@H](O)C(=O)NCCC(=O)NCCSC(=O)CC(=O)CC(=O)CC(=O)CC(=O)CC(=O)CC(=O)CC(=O)CC(C)=O)C([*])=O
- pre-bikaverin (MNXM165078; metacycM:CPD-18208), C18H12O6, charge 0, SMILES CC1=CC(O)=CC2=C1C(=O)C1=C(O)C3=C(O)C=C(O)C=C3C=C1O2
- a soluble [acyl-carrier protein] (MNXM740695; metacycM:ACP), C14H25N3O8PS*2, charge -1, SMILES [*]N[C@@H](COP(=O)([O-])OCC(C)(C)[C@@H](O)C(=O)NCCC(=O)NCCS)C([*])=O
- H2O (WATER; mnx:WATER), H2O, charge 0, SMILES [H]O[H]
EC numbers: 2.3.1

The same reaction in each source database:
- MetaCyc RXN-16883: a nonadecane-2,4,6,8,10,12,14,16,18-nononyl-[acp] => pre-bikaverin + a soluble [acyl-carrier protein] + 3 H2O
